LYRM4: pathway-derived functional interactions
Reactome functional interaction network. Organism: Homo sapiens.

- LYRM4 acts on [catalysis, shared input] LYRM7, UQCRFS1.
- LYRM4 acts on and is acted on by [activation, catalysis, shared input] FDX1, FDX2.
- LYRM4 is acted on by [activation] HSCB, HSPA9.
- LYRM4 is acted on by [catalysis, same complex, shared input] FXN.
- LYRM4 is functionally linked, without direction, to [same complex] ISCU, NFS1.
- LYRM4 is functionally linked, without direction, to [shared input] ISCA1, ISCA2, SDHAF1, SDHAF3, SDHB.